# GRB2
Type: protein
Organism: Homo sapiens
Identifier: P62993
Protein name: Growth factor receptor-bound protein 2

Targets:
- GRB2 down-regulates KIT (indirect). PMID 17904548
- GRB2 up-regulates ABL1 by binding. PMID 8402896
- GRB2 up-regulates GAB1 by binding. PMID 12766170
- GRB2 up-regulates GAB2 by binding. PMID 24737791
- GRB2 up-regulates the activity of INPP5D by binding. PMID 32323266
- GRB2 up-regulates MAP4K1 by binding. PMID 9891069
- GRB2 up-regulates SOS2 by binding. PMID 21779497
- GRB2 up-regulates CBL by relocalization. PMID 11823423
- GRB2 up-regulates the activity of SOS1 by relocalization. PMID 10570290, PMID 8479541, PMID 23452850